Organism: Mus musculus
Source: CORUM 5.0

Subunits:
Sgcb
Sgcd
Sgcz

Complex: Smooth muscle sarcoglycan complex SGC, beta-delta-zeta